Glycan: (Gal)2 (GlcNAc)4 (Man)3 (Asn)1
KEGG glycan G10951

[Properties]
  Mass: 1623.5 (Asn)
  Composition: (Gal)2 (GlcNAc)4 (Man)3 (Asn)1

[Cross-references]
  CCSD
  GlyTouCan: G30901GC
  JCGGDB: JCGG-STR030324
